Relations of Homo sapiens ZBTB26 in Comparative Toxicogenomics Database, through Pathway Commons
This database curates links between chemicals and genes. Its gene-to-gene pairs are inferred by rule, often only because both genes are linked to the same chemical, so the cited papers may not show a direct effect.

ZBTB26 has its expression controlled by NOG [PMID 27188386].
ZBTB26 is affected by 17beta-hydroxy-5alpha-androstan-3-one [PMID 16631469]; CH-223191 [PMID 28655636]; Enterolactone [PMID 19167446]; FR900359 [PMID 37730182]; aristolochic acid A [PMID 33212167]; benzo[a]pyrene [PMID 27901495]; butanal [PMID 26079696]; cadmium dichloride [PMID 26472689]; cisplatin [PMID 27392435]; coumestrol [PMID 19167446]; cyclosporin A [PMID 20106945, 25562108, 27989131]; dorsomorphin [PMID 27188386]; doxorubicin [PMID 29803840]; entinostat [PMID 26272509, 27188386]; formaldehyde [PMID 20655997]; methylmercury chloride [PMID 28001369]; ozone [PMID 35430440]; pentanal [PMID 26079696]; sodium arsenite [PMID 22714537, 36209798]; sodium dodecyl sulfate [PMID 31734321]; trichostatin A [PMID 24935251, 26272509, 27188386]; urethane [PMID 28818685]; valproic acid [PMID 23179753, 24383497, 24935251, 25192806, 26272509, 27188386 and 2 more].